D-myo-inositol-5-phosphate metabolism

Organism: Homo sapiens
Source: HumanCyc (Pathway Commons 12) PWY-6367

General Background myo-Inositol-containing phospholipids play an important role in the control of cellular functions, being part of the intracellular signal transductions pathways from various regulators, including hormones, neurotransmitters, growth factors, and serum (PMID 164246). When these regulators interact with their receptors in cell membranes, they induce the hydrolysis of certain phosphoinositides to produce second messenger molecules. phosphatidylinositol 5-phosphate was discovered in 1997 in mammalian fibroblasts as a source for phosphatidylinositol 4,5-bisphosphate (PMID 9367159), and is still considered the least-characterized member of the phosphoinositol family. It is believed to play a role as a regulator of membrane trafficking (PMID 18774718). The best established pathway for the synthesis of phosphatidylinositol 5-phosphate is the dephosphorylation of 1-phosphatidyl-1d-myo-inositol-35-bisph, catalyzed by a number of myotubularin-related phosphatases, such as hs02045 (PMID 11676921) and hs08920 (PMID 17008356). Another source for the compound is the removal of the 4-phosphate group from phosphatidyl-myo-inositol-45-bisphospha by either of two dedicated phsphatases, encoded by hs14553 and hs15363 (PMID 16365287). It has been shown that phosphatidylinositol 5-phosphate is phosphorylated to phosphatidyl-myo-inositol-45-bisphospha by hs07693-monomer, encoded by hs07693 (PMID 9367159). However, the concentration of phosphatidylinositol 5-phosphate in the cell is very low (about 2% of phosphatidylinositol 4-phosphate), and thus it is unlikely that its main role is as a source of phosphatidyl-myo-inositol-45-bisphospha biosynthesis. However, the exact role of this compound in the cell is still unknown.
PMID: 18774718

Steps in order:

Step 1. 1-phosphatidyl-1D-myo-inositol 3,5-bisphosphate + H2O → a 1-phosphatidyl-1D-myo-inositol 5-phosphate + phosphate
H2O + 1-phosphatidyl-1D-myo-inositol 3,5-bisphosphate -> a 1-phosphatidyl-1D-myo-inositol 5-phosphate + phosphate
Location: cytosol
Enzyme or catalyst: myotubularin-related protein 3 (MTMR3); activated by a 1-phosphatidyl-1D-myo-inositol 5-phosphate | MTMR14 (EC 3.1.3.-)
Where:
  a 1-phosphatidyl-1D-myo-inositol 5-phosphate = 1-phosphatidyl-1D-myo-inositol 5-phosphate
PMID: 11676921, 17008356
Next: step 2

Step 2. a 1-phosphatidyl-1D-myo-inositol 5-phosphate + ATP → a 1-phosphatidyl-1D-myo-inositol 4,5-bisphosphate + ADP + H+
a 1-phosphatidyl-1D-myo-inositol 5-phosphate + ATP -> ADP + H+ + a 1-phosphatidyl-1D-myo-inositol 4,5-bisphosphate
Location: cytosol
Enzyme or catalyst: Phosphatidylinositol-5-phosphate 4-kinase type-2 gamma (PIP4K2C) | PIP4K (PIP4K2A) [membrane]; inhibited by heparin (EC 2.7.1.149)
Where:
  a 1-phosphatidyl-1D-myo-inositol 4,5-bisphosphate = 1-phosphatidyl-1D-myo-inositol 4,5-bisphosphate
PMID: 9367159, 2538472
Next: step 4, step 3

Step 3. a 1-phosphatidyl-1D-myo-inositol 4,5-bisphosphate + H2O → a 1-phosphatidyl-1D-myo-inositol 5-phosphate + phosphate
H2O + a 1-phosphatidyl-1D-myo-inositol 4,5-bisphosphate -> a 1-phosphatidyl-1D-myo-inositol 5-phosphate + phosphate
Location: cytosol
Enzyme or catalyst: type II phosphatidylinositol 4,5-bisphosphate 4-phosphatase (PIP4P2) [late endosome membrane] | type I phosphatidylinositol 4,5-bisphosphate 4-phosphatase (PIP4P1) [late endosome membrane] (EC 3.1.3.78)
PMID: 16365287
Next: step 2

Step 4. a 1-phosphatidyl-1D-myo-inositol 4,5-bisphosphate + H2O → a 1,2-diacylglycerol + D-myo-inositol (1,4,5)-trisphosphate + H+
H2O + a 1-phosphatidyl-1D-myo-inositol 4,5-bisphosphate -> a 1,2-diacylglycerol + H+ + D-myo-inositol (1,4,5)-trisphosphate
Location: cytosol
Enzyme or catalyst: phospholipase Cgamma2 (PLCG2); activated by Ca2+ | PLC-L3 (PLCH1) | 1-phosphatidylinositol-4,5-bisphosphate phosphodiesterase delta-3 (PLCD3) | phospholipase C epsilon1 (PLCE1) | phospholipase Cbeta2 (PLCB2); activated by Ca2+ | 1-phosphatidylinositol-4,5-bisphosphate phosphodiesterase beta-4 (PLCB4) | phospholipase Cdelta1 (PLCD1); activated by Ca2+ | 1-phosphatidylinositol 4,5-bisphosphate phosphodiesterase beta | PLC-II (PLCG1) | hPLCD4 | PLC-L4 (PLCH2) | 1-phosphatidylinositol-4,5-bisphosphate phosphodiesterase zeta-1 (PLCZ1) | PLC-I (PLCB1) | 1-phosphatidylinositol-4,5-bisphosphate phosphodiesterase beta-3 (PLCB3) [membrane] (EC 3.1.4.11)
Where:
  a 1,2-diacylglycerol = 1,2-diacyl-sn-glycerol
PMID: 12181444, 12359094, 11022047, 1644792, 9588182

Participating genes (20): 1-phosphatidylinositol 4,5-bisphosphate phosphodiesterase beta, MTMR14, MTMR3, PIP4K2A, PIP4K2C, PIP4P1, PIP4P2, PLCB1, PLCB2, PLCB3, PLCB4, PLCD1, PLCD3, PLCD4, PLCE1, PLCG1, PLCG2, PLCH1, PLCH2, PLCZ1